Spermidine biosynthesis in Erythroxylum novogranatense (Peruvian coca) (Erythroxylum coca var. novogranatense)

Class: Amine and polyamine biosynthesis

Sub-pathway: spermidine from putrescine
Step 1 of 1: Spermidine synthase 1, gene SPDS1, UniProt A0AAV8SEA8, EC 2.5.1.16, 2.5.1.79
  S-adenosyl 3-(methylsulfanyl)propylamine + putrescine => S-methyl-5'-thioadenosine + spermidine + H(+) [RHEA:12721]
  S-adenosyl 3-(methylsulfanyl)propylamine + spermidine => thermospermine + S-methyl-5'-thioadenosine + H(+) [RHEA:30515]
  Function: Transferase involved in early steps of the biosynthesis of tropane (e.g. cocaine) alkaloids natural products, acting as toxic repellents against herbivorous predators and exhibiting antispasmodic, stimulant, anticholinergic and psychoactive effects in medical use (By similarity). Catalyzes the conversions of putrescine to spermidine (By similarity). May also support the formation of thermospermine from spermidine (By similarity).
  Evidence for the pathway: by similarity
Step 1 of 1: Bifunctional spermidine synthase/N-methyltransferase, gene SPMT, UniProt A0AAV8SY32, EC 2.5.1.16, 2.5.1.-
  S-adenosyl 3-(methylsulfanyl)propylamine + putrescine => S-methyl-5'-thioadenosine + spermidine + H(+) [RHEA:12721]
  Function: Transferase involved in early steps of the biosynthesis of tropane (e.g. cocaine) alkaloids natural products, acting as toxic repellents against herbivorous predators and exhibiting antispasmodic, stimulant, anticholinergic and psychoactive effects in medical use (By similarity). Catalyzes the successive conversions of putrescine to spermidine and of spermidine to N-methylspermidine (By similarity).
  Evidence for the pathway: by similarity
